A drug

[Properties]
* Formula: C12H15N3O6
* Exact mass: 297.0961
* Mol weight: 297.26

[Efficacy]
* Antineoplastic

[Targets]
* DNA

[Class]
* Antineoplastic
* DG01677  Alkylating agent
* DG01725  Epoxide

This drug is Teroxirone (USAN).
KEGG drug D06080

[Classification]
* Drug groups > Antineoplastic > DG01677  Alkylating agent > DG01725  Epoxide

[Cross-references]
* CAS: 59653-73-5
* PubChem: 47207738
* ChEBI: 747490
* LigandBox: D06080
